Hyaluronidase-2 (gene HYAL2, UniProt Q12891, HMDBP09374); also called Hyal-2, Hyaluronoglucosaminidase-2, LuCa-2, Lung carcinoma protein 2

Organism: Homo sapiens
Type: enzyme
EC: 3.2.1.35
Location: Cell membrane; Lipid-anchor; GPI-anchor
General function: Involved in catalytic activity
Specific function: Hydrolyzes high molecular weight hyaluronic acid to produce an intermediate-sized product which is further hydrolyzed by sperm hyaluronidase to give small oligosaccharides. Displays very low levels of activity. Associates with and negatively regulates MST1R.
Domains: Glyco_hydro_56 (PF01630)

Reactions:
reaction R07824 (experimental data)
reaction R07825 (experimental data)

Pathways:
Glycosaminoglycan degradation (map00531)

Associated metabolites:
N-Acetylgalactosamine; N-Acetylgalactosamine 4-sulphate; Water

Gene Ontology:
Biological process: cellular response to tumor necrosis factor; cellular response to fibroblast growth factor stimulus; positive regulation of transcription from RNA polymerase II promoter; cellular response to interleukin-1; hyaluronan catabolic process; cartilage development; response to reactive oxygen species; negative regulation of MAP kinase activity; positive regulation of urine volume; negative regulation of cell growth; carbohydrate metabolic process; kidney development; viral entry into host cell via membrane fusion with the plasma membrane; transformation of host cell by virus; positive regulation of protein import into nucleus; positive regulation of interleukin-8 secretion; positive regulation of interleukin-6 secretion; positive regulation of inflammatory response; negative regulation of protein kinase B signaling cascade; monocyte activation; cellular response to transforming growth factor beta stimulus; cellular response to UV-B; renal water absorption; negative regulation of fibroblast migration; defense response to virus; response to antibiotic; small molecule metabolic process; positive regulation of apoptotic process
Cellular component: endocytic vesicle; cytosol; endoplasmic reticulum; lysosome; anchored to external side of plasma membrane; microvillus; Golgi membrane; membrane raft; perinuclear region of cytoplasm; apical plasma membrane
Function: catalytic activity; hydrolase activity; hydrolase activity, acting on glycosyl bonds; hydrolase activity, hydrolyzing o-glycosyl compounds; hexosaminidase activity; hyalurononglucosaminidase activity
Molecular function: viral receptor activity; transforming growth factor beta binding; receptor signaling protein tyrosine kinase inhibitor activity; hyaluronoglucuronidase activity; hyaluronic acid binding; hyalurononglucosaminidase activity
Process: carbohydrate metabolic process; primary metabolic process; metabolic process

References:
PMID 15489334, PMID 16641997, PMID 12676986, PMID 9712871, PMID 11731268, PMID 11296287